Candidate Homo sapiens genes, from OCR of the figure and alias matching: FOSB, FOSL2, MAPK1, FOS, JUND, FOSL1, AGER, JUNB, RECK, S100P, MAPK3, JUN

Caption: . Proposed model of how S100P/RAGE signaling can promote colorectal cancer progression by linking inflammation to RECK down-regulation via the induction of miR-21.
Paper: The S100P/RAGE signaling pathway regulates expression of microRNA-21 in colon cancer cells. Melania E. Mercado-Pimentel, et al. FEBS Lett. ;589(18):2388-2393. PMC4582666, Figure 5
Pathway figure: S100P/RAGE signaling pathway regulates expression of microRNA-21 in colon cancer cells
